Organism: Homo sapiens

Regulation collected from pathway and interaction resources:
1. Signalling regulators without a cited paper, each activates [this gene product]: CLK2 [Wang]
2. AR (Androgen receptor) regulates transcription of [this gene product] [HTRIdb; PMID 20610535]

Intercellular roles and location: intracellular

Target: GTF2IRD2
Identifier: Q86UP8
Protein name: General transcription factor II-I repeat domain-containing protein 2A